Kinetic measurements of one enzymatic reaction
Clostridium perfringens: exo-alpha-sialidase (EC 3.2.1.18), nanH (P10481). Source: The release of N-acetyl- and N-glycolloyl-neuraminic acid from soluble complex carbohydrates and erythrocytes by bacterial, viral and mammalian sialidases (PMID 7325957).
  - reverse direction; pH 5.1, 37 °C; Vmax 0.001372 mol s^-1 g^-1, Km(GM3) 0.0014 M
Homo sapiens: exo-alpha-sialidase (EC 3.2.1.18).
  - reverse direction; recombinant; pH 3.8, 37 °C; concentration(unknown compound) 0.25 mg/ml, Vmax 2.083e-07 mol s^-1 g^-1, Km(GM3) 0.000166 M, concentration(GM3) 2.5e-05 to 0.0006 M
  - reverse direction; recombinant; pH 3.8, 37 °C; concentration(GM3) 2.5e-05 to 0.0006 M, concentration(Triton X-100) 0.001, Vmax 1.54e-06 mol s^-1 g^-1, concentration(unknown compound) 0.25 mg/ml, Km(GM3) 0.000158 M
Homo sapiens: exo-alpha-sialidase (EC 3.2.1.18). Source: Human placental sialidase: further purification and characterization (PMID 3360767).
  - reverse direction; tissue placenta; pH 4.5, 37 °C; Km(GM3) 0.00015 M, concentration(GM3) 0.0007 to 0.002 M
Homo sapiens: exo-alpha-sialidase (EC 3.2.1.18). Source: Human placental sialidase: partial purification and characterization (PMID 3654592).
  - reverse direction; tissue placenta; rate law Michaelis-Menten; pH 4.5, 37 °C; concentration(GM3) 0.0007 to 0.002 M, Km(GM3) 0.000146 M
Homo sapiens: exo-alpha-sialidase (EC 3.2.1.18). Source: Human brain sialidase (PMID 4994328).
  - reverse direction; tissue cerebral cortex; pH 4.4, 37 °C; Km(GM3) 1e-05 M, Vmax 9.167e-12 mol/s
Homo sapiens: exo-alpha-sialidase (EC 3.2.1.18), NEU4 (Q8WWR8). Source: Limited inhibitory effects of oseltamivir and zanamivir on human sialidases (PMID 18694948).
  - reverse direction; inhibited by Zanamivir
  values for wildtype NEU3, pH 4.5, 37.0 °C: Km(GM3) 4.56e-05 M, Km(GM3) 0.0994 M, kcat(GM3) 13 s^-1
Homo sapiens: exo-alpha-sialidase (EC 3.2.1.18), NEU3 (Q9UQ49). Source: Limited inhibitory effects of oseltamivir and zanamivir on human sialidases (PMID 18694948).
  - reverse direction; inhibited by Zanamivir
  - reverse direction; inhibited by 2-Deoxy-2,3-dehydro-N-acetylneuraminic acid
  - reverse direction; recombinant; pH 4.5, 37 °C; Km(GM3) 4.56e-05 ± 1.05e-05 M, concentration(GM3) 0 to 0.0002 M
  - reverse direction; inhibited by Zanamivir; rate law Competitive inhibition; recombinant; pH 4.5, 37 °C; Ki(Zanamivir) 3.72e-06 ± 4.8e-07 M, concentration(GM3) 0 to 0.0002 M
  - reverse direction; recombinant; pH 4.5, 37 °C; Km(GM3) 0.0994 ± 0.0152 M, concentration(GM3) 0 to 0.0002 M, kcat 13 ± 2.4 s^-1
  - reverse direction; inhibited by Zanamivir; rate law Competitive inhibition; recombinant; pH 4.5, 37 °C; Ki(Zanamivir) 5.12e-06 ± 1.12e-06 M, concentration(Zanamivir) 0 to 1e-05 M, concentration(GM3) 0 to 0.002 M
Homo sapiens: exo-alpha-sialidase (EC 3.2.1.18), NEU2 (Q9Y3R4). Source: Properties of recombinant human cytosolic sialidase HsNEU2. The enzyme hydrolyzes monomerically dispersed GM1 ganglioside molecules (PMID 14613940).
  - reverse direction; rate law Michaelis-Menten; recombinant; pH 5.6, 37 °C; concentration(GM3) 0 to 0.0022 M, Km(GM3) 0.0004 M, Vmax 0.00013 mol s^-1 g^-1, concentration(unknown compound) 0.0002 mg/ml
  - reverse direction; rate law Michaelis-Menten; recombinant; pH 7, 37 °C; concentration(GM3) 0 to 0.0022 M, Km(GM3) 0.0004 M, concentration(unknown compound) 0.0015 mg/ml, Vmax 3.717e-05 mol s^-1 g^-1
  - reverse direction; rate law Michaelis-Menten; recombinant; pH 5.6, 37 °C; Vmax 0.001117 mol s^-1 g^-1, Km(GM3) 0.00024 M, concentration(GM3) 0 to 0.0022 M, concentration(unknown compound) 0.0002 mg/ml
  - reverse direction; rate law Michaelis-Menten; recombinant; pH 7, 37 °C; concentration(GM3) 0 to 0.0022 M, concentration(unknown compound) 0.0015 mg/ml, Km(GM3) 0.00024 M, Vmax 0.0005117 mol s^-1 g^-1
Influenza A virus: exo-alpha-sialidase (EC 3.2.1.18). Source: The release of N-acetyl- and N-glycolloyl-neuraminic acid from soluble complex carbohydrates and erythrocytes by bacterial, viral and mammalian sialidases (PMID 7325957).
  - reverse direction; pH 5.5, 37 °C; Vmax 7e-05 mol s^-1 g^-1, Km(GM3) 0.00185 M
Influenza A virus: exo-alpha-sialidase (EC 3.2.1.18), NA (Q64968). Source: The release of N-acetyl- and N-glycolloyl-neuraminic acid from soluble complex carbohydrates and erythrocytes by bacterial, viral and mammalian sialidases (PMID 7325957).
  - reverse direction; pH 5.5, 37 °C; Vmax 5.333e-05 mol s^-1 g^-1, Km(GM3) 0.00556 M
Newcastle disease virus: exo-alpha-sialidase (EC 3.2.1.18). Source: The release of N-acetyl- and N-glycolloyl-neuraminic acid from soluble complex carbohydrates and erythrocytes by bacterial, viral and mammalian sialidases (PMID 7325957).
  - reverse direction; pH 5.5, 37 °C; Vmax 0.0001233 mol s^-1 g^-1, Km(GM3) 0.00172 M
Paenarthrobacter ureafaciens: exo-alpha-sialidase (EC 3.2.1.18), sia-AU (Q5W7Q2). Source: The release of N-acetyl- and N-glycolloyl-neuraminic acid from soluble complex carbohydrates and erythrocytes by bacterial, viral and mammalian sialidases (PMID 7325957).
  - reverse direction; pH 4.8, 37 °C; Vmax 0.000195 mol s^-1 g^-1, Km(GM3) 8e-05 M
Vibrio cholerae: exo-alpha-sialidase (EC 3.2.1.18). Source: The release of N-acetyl- and N-glycolloyl-neuraminic acid from soluble complex carbohydrates and erythrocytes by bacterial, viral and mammalian sialidases (PMID 7325957).
  - reverse direction; pH 5.5, 37 °C; Km(GM3) 0.00022 M, Vmax 0.0001233 mol s^-1 g^-1
Also curated for: Homo sapiens EC 3.2.1.18 exo-alpha-sialidase (PMID 10861246).

Reaction: N-Acetylneuraminate + beta-D-Galactosyl-1,4-beta-D-glucosylceramide <-> H2O + GM3 (SABIO-RK)
KEGG Reaction: R03491
MetaNetX Reaction: MNXR148197
Rhea Reaction: 47901 47900 47903 47902